References for The ABC Lignin Precursor Transporters (ALPT) Family (TC 9.C.8)
============================================================

Grossman, A.B., W. Vermerris, and K.C. Rice. (2022). Dysregulation of Cell Envelope Homeostasis in Staphylococcus aureus Exposed to Solvated Lignin. Appl. Environ. Microbiol. 88: e0054822.
Liu, C.J., Y.C. Miao, and K.W. Zhang. (2011). Sequestration and transport of lignin monomeric precursors. Molecules 16: 710-727.
Miao, Y.C. and C.J. Liu. (2010). ATP-binding cassette-like transporters are involved in the transport of lignin precursors across plasma and vacuolar membranes. Proc. Natl. Acad. Sci. USA 107: 22728-22733.
Perkins, M.L., M. Schuetz, F. Unda, K.T. Chen, M.B. Bally, J.A. Kulkarni, Y. Yan, J. Pico, S.D. Castellarin, S.D. Mansfield, and A.L. Samuels. (2022). Monolignol export by diffusion down a polymerization-induced concentration gradient. Plant Cell 34: 2080-2095.